tnc (ZFIN:ZDB-GENE-980526-104)
GO-CAM causal activity model. Organism: Danio rerio.

Annotated activities:
- tncb acts causally upstream of or within axonal fasciculation [PMID 16110513]
- tncb acts causally upstream of or within mesoderm development [PMID 8568519]
- tncb acts causally upstream of or within axon guidance [PMID 12867507]
- tncb acts causally upstream of or within optic nerve development [PMID 12867507]
- tncb acts causally upstream of or within positive regulation of axon regeneration [PMID 21443931]
- tncb acts causally upstream of or within axon regeneration at neuromuscular junction [PMID 21443931]
- tncb acts causally upstream of or within neural crest cell migration [PMID 8568519]
- tncb acts causally upstream of or within negative regulation of axon extension [PMID 16110513]
- tncb acts causally upstream of or within positive regulation of synaptic assembly at neuromuscular junction [PMID 21443931]